An enzyme

Reaction:
  aurachin B + NAD+ + H2O = 4-[(2E,6E)-farnesyl]-4-hydroxy-2-methyl-3-oxo-3,4-dihydroquinoline 1-oxide + NADH + H+ (overall reaction)
  (1a) 4-[(2E,6E)-farnesyl]-3,4-dihydroxy-2-methyl-3,4-dihydroquinoline 1-oxide + NAD+ = 4-[(2E,6E)-farnesyl]-4-hydroxy-2-methyl-3-oxo-3,4-dihydroquinoline 1-oxide + NADH + H+
  (1b) aurachin B + H2O = 4-[(2E,6E)-farnesyl]-3,4-dihydroxy-2-methyl-3,4-dihydroquinoline 1-oxide (spontaneous)

Reactions in KEGG:
  Aurachin B + NAD+ + H2O <=> 4-Hydroxy-2-methyl-3-oxo-4-[(2E,6E)-farnesyl]-3,4-dihydroquinoline 1-oxide + NADH + H+ (R11149)
  3,4-Dihydroxy-2-methy-4-[(2E,6E)-farnesyl]-3,4-dihydroquinoline 1-oxide + NAD+ <=> 4-Hydroxy-2-methyl-3-oxo-4-[(2E,6E)-farnesyl]-3,4-dihydroquinoline 1-oxide + NADH + H+ (R11147)
  Aurachin B + H2O <=> 3,4-Dihydroxy-2-methy-4-[(2E,6E)-farnesyl]-3,4-dihydroquinoline 1-oxide (R11148)

Substrates:
  aurachin B; NAD+; H2O; 4-[(2E,6E)-farnesyl]-3,4-dihydroxy-2-methyl-3,4-dihydroquinoline 1-oxide

Products:
  4-[(2E,6E)-farnesyl]-4-hydroxy-2-methyl-3-oxo-3,4-dihydroquinoline 1-oxide; NADH; H+; 4-[(2E,6E)-farnesyl]-3,4-dihydroxy-2-methyl-3,4-dihydroquinoline 1-oxide (spontaneous)

Pathways:
  Biosynthesis of various antibiotics (map00998)
  Metabolic pathways (map01100)
  Biosynthesis of secondary metabolites (map01110)

Name of this enzyme: aurachin B dehydrogenase
EC 1.1.1.394
Class: Oxidoreductases > Acting on the CH-OH group of donors > With NAD+ or NADP+ as acceptor
Systematic name: aurachin B:NAD+ 3-oxidoreductase
Also called: AuaH

Comment:
  The enzyme from the bacterium Stigmatella aurantiaca catalyses the final step in the conversion of aurachin C to aurachin B. In vivo the enzyme catalyses the reduction of 4-[(2E,6E)-farnesyl]-4-hydroxy-2-methyl-3-oxo-3,4-dihydroquinoline-1-oxide to form 4-[(2E,6E)-farnesyl]-2-methyl-1-oxo-3,4-dihydroquinoline-3,4-diol (note that the reactions written above proceed from right to left), which then undergoes a spontaneous dehydration to form aurachin B.

Orthologs:
  aurachin B dehydrogenase (auaH, K21271)

History:
  EC 1.1.1.394 created 2016

References:
  Katsuyama Y et al. A semipinacol rearrangement directed by an enzymatic system featuring dual-function FAD-dependent monooxygenase. Angew Chem Int Ed Engl 51:9437-40 (2012) PMID:22907798
